MNXR116980: CARDO

Reaction: NAD(P) (MNXM137) + 2'-aminobiphenyl-2,3-diol (MNXM2173) = NAD(P)H (MNXM162231) + 9H-carbazole (MNXM733161) + O2 (MNXM735438)
Not balanced or not checked.
Compounds:
- NAD(P) (MNXM137; metacycM:NAD-P-OR-NOP), C21H25N7O14P2*, charge -1, SMILES [*]O[C@@H]1[C@H](O)[C@@H](COP(=O)([O-])OP(=O)([O-])OC[C@H]2O[C@@H]([N+]3=CC=CC(C(N)=O)=C3)[C@H](O)[C@@H]2O)O[C@H]1N1C=NC2=C(N)N=CN=C21
- 2'-aminobiphenyl-2,3-diol (MNXM2173; chebi:29010), C12H11NO2, charge 0, SMILES NC1=CC=CC=C1C1=C(O)C(O)=CC=C1
- NAD(P)H (MNXM162231; metacycM:NADH-P-OR-NOP), C21H26N7O14P2*, charge -2, SMILES [*]O[C@@H]1[C@H](O)[C@@H](COP(=O)([O-])OP(=O)([O-])OC[C@H]2O[C@@H](N3C=CCC(C(N)=O)=C3)[C@H](O)[C@@H]2O)O[C@H]1N1C=NC2=C1N=CN=C2N
- 9H-carbazole (MNXM733161; chebi:27543), C12H9N, charge 0, SMILES C1=CC=C2C(=C1)NC1=C2C=CC=C1
- O2 (MNXM735438; chebi:15379), O2, charge 0, SMILES O=O
EC numbers: 1.14.12.22 (carbazole 1,9a-dioxygenase)

The same reaction in each source database:
- MetaCyc RXN-11511: 9H carbazole + dioxygen + NAD(P)H + H+ => 2'-aminobiphenyl-2,3-diol + NAD(P)+
- ModelSEED rxn21900 (CARDO; 9H-carbazole,NAD(P)H:oxygen oxidoreductase (2,3-hydroxylating); RXN-11511.c; carbazole 1,9a-dioxygenase): O2 + H+ + Carbazole + NADH-P-OR-NOP = 2'-Aminobiphenyl-2,3-diol + NAD-P-OR-NOP
